Pathway figure: Proposed signaling pathway for TOB-1-mediated progesterone signaling.Notes: TOB-1 was involved in the growth arrest pathway in response to progesterone in MCF-7 cells
Paper: Progesterone regulates the proliferation of breast cancer cells – in vitro evidence. Juberiya M Azeez, et al. Drug Des Devel Ther. 2015;9:5987-5999. PMC4644174, F8
Possible Homo sapiens genes, matched automatically to the figure's text: TOB1, PTEN, SOD1, SOD2

Caption: Proposed signaling pathway for TOB-1-mediated progesterone signaling.Notes: TOB-1 was involved in the growth arrest pathway in response to progesterone in MCF-7 cells. The binding of progesterone to progesterone receptor may activate the downstream TOB-1 signaling pathway. At the same time, progesterone can produce ROS, which may result in a change in the antioxidant enzyme balance. Furthermore, it can activate PTEN, which creates an interaction with the tumor suppressor TOB-1 and leads to a change in cell growth properties through its interaction with other tumor-suppressor proteins. The red and green upward arrows indicate upregulation of the specific proteins; the red downward arrows indicate downregulation of the specific proteins.Abbreviations: PG, progesterone; PR, progesterone receptor; ROS, reactive oxygen species; SOD, superoxide dismutase.
